nitrite (Homo sapiens): relations recorded in Recon X
These relations were computed from reaction records, so a cited paper may support only one of the underlying steps.

nitrite is produced from nitryl chloride [PMID 9450756].
nitrite is used to produce nitryl chloride [PMID 8702599, 8702710, 8790368, 8798498, 8823292, 9450756 and 4 more].
nitrite reacts with 4-hydroxyphenylacetate [PMID 9586954]; hypochlorous acid [PMID 8702599, 8702710, 8790368, 8798498, 8823292, 9450756 and 4 more].